RHEA:18785: gibberellin A12 aldehyde + A + H2O = gibberellin A12 + AH2 + H(+)

Left side:
- gibberellin A12 aldehyde [gibberellin A12 aldehyde(1−)]: CHEBI:57432; formula C20H27O3, charge -1; SMILES C=C1C[C@]23C[C@H]1CC[C@H]2[C@]1(C)CCC[C@@](C)(C(=O)[O-])[C@H]1[C@@H]3C=O
- A [hydrogen acceptor]: CHEBI:13193; formula R, charge 0; SMILES *
- H2O [water]: CHEBI:15377; formula H2O, charge 0; SMILES O
Right side:
- gibberellin A12 [gibberellin A12(2−)]: CHEBI:58627; formula C20H26O4, charge -2; SMILES C=C1C[C@]23C[C@H]1CC[C@H]2[C@]1(C)CCC[C@@](C)(C(=O)[O-])[C@H]1[C@@H]3C(=O)[O-]
- AH2 [hydrogen donor]: CHEBI:17499; formula H2R, charge 0; SMILES [H]*[H]
- H(+) [hydron]: CHEBI:15378; formula H, charge 1; SMILES [H+]
Reaction SMILES (left to right): [H][C@]12CC[C@]3([H])[C@](CC1=C)(C2)[C@@H](C=O)[C@@]1([H])[C@@]3(C)CCC[C@@]1(C)C(=O)[O-].*.[H]O[H]>>[H][C@@]12CC[C@@H]3C[C@]1(CC3=C)[C@@H](C(=O)[O-])[C@@]1([H])[C@@]2(C)CCC[C@@]1(C)C(=O)[O-].[H]*[H].[H+]
Status: approved, chemically balanced.

Literature: PMID:27842068
